Pathway figure: Key signaling pathways in the bone microenvironment
Paper: The regulatory networks and mechanisms of bone microenvironment in tumorigenesis and metastasis. Guofang Huang, et al. J Bone Oncol. 2025 Dec;55(NA). PMC12702220, F2
Possible Homo sapiens genes, matched automatically to the figure's text: TNF, SYK, SRC, PTEN, GSK3B, MTOR, HIF1A

Caption: Schematic representation of key signaling pathways in the bone microenvironment. TNF-β Signaling Pathway: Regulates inflammatory responses and bone resorption. Upon ligand binding, the TNF receptor (TNFR) recruits and activates TGF-beta-activated kinase 1 (TAK1), triggering multiple downstream cascades, including mitogen-activated protein kinases (MAPKs), c-Jun N-terminal kinase (JNK), extracellular signal-regulated kinase (ERK), p38, activator protein-1 (AP-1), RANK/RANKL, and phosphatase and tensin homolog (PTEN); WNT/β-Catenin Signaling Pathway: Participates in osteoblast differentiation and bone formation. WNT ligands bind to the Frizzled receptor, leading to the inhibition of glycogen synthase kinase-3β (GSK3β) and the stabilization of β-catenin, which subsequently interacts with T-cell factor (TCF) and lymphoid enhancer factor (LEF) to drive gene transcription; B Cell Receptor (BCR) Signaling Pathway: Contributes to immune regulation in the bone microenvironment through spleen tyrosine kinase (SYK) activation, which triggers the MAPK cascade, phosphoinositide 3-kinase (PI3K) activation, AKT phosphorylation, and mTOR signaling. Additionally, calcineurin-mediated dephosphorylation of the nuclear factor of activated T cells (NFAT) facilitates osteoclastogenesis; VEGF Signaling Pathway: Regulates angiogenesis and bone remodeling. The binding of VEGF to its receptor activates SRC and SCK kinases, initiating the Ras-Raf-MEK-ERK cascade and leading to ERK1/2 activation, which promotes endothelial cell proliferation and survival; HIF Pathway: Influences bone remodeling, particularly under conditions of fracture repair or bone metastases. Hypoxia-inducible factor 1-alpha (HIF-1α) is stabilized under low oxygen conditions and translocates to the nucleus, where it upregulates target genes involved in angiogenesis and osteoclast differentiation
